Pathway figure: Participation of Calponin in the Cross Talk between 20-Hydroxyecdysone and Juvenile Hormone Signaling Pathways by Phosphorylation Variation
Paper: The Participation of Calponin in the Cross Talk between 20-Hydroxyecdysone and Juvenile Hormone Signaling Pathways by Phosphorylation Variation. Peng-Cheng Liu, et al. PLoS One. 2011;6(5):e19776. PMC3098250, F9
Possible Homo sapiens genes, matched automatically to the figure's text: PRKCE, PRKCB, PRKCA, GZMM, PRKCD, KCNIP4, PRKCQ, PRKD3, PRKCH, PRKCI, PRKCG, PRKCZ

Caption: A, 20E pathway: 20E signaling leads HaCal protein phosphorylation by PKC via an unknown membrane pathway (1), HaCal is translocated into the nuclei (2), phosphorylated HaCal does not bind with phosphorylated USP1 in 20E pathway (3). EcR binds 20E and USP , and other chaperone protein to form transcription complex, combine the 20E response element initiating the gene transcription , , , , , , . B, JH pathway: Methoprene maintains HaCal non-phosphorylation and translocates HaCal into the nuclei (1), non-phosphorylated HaCal binds with non-phosphorylated USP1 (2). Met binds JH , , and interacts with USP and other chaperone proteins , , and then this complex binds JH response element via Met to initiate JH signaling pathway .
